Candidate Homo sapiens genes, from OCR of the figure and alias matching: MFN2, MFN1, VDAC1, PINK1, PARL, OPTN, TBK1

Caption: An illustrative representation and overview of PINK1, Parkin, and related molecules in the regulatory pathway for mitophagy. Under the healthy and steady state of cells, PINK1 is despoiled within the surface of mitochondria, which may be reduced by mitochondrial damage due to oxidative stress and/or redox imbalance, resulting in PINK1 and Parkin increases in the outer membrane of mitochondria. Mainly, the PINK1 could phosphorylate ubiquitin to activate the ubiquitin ligase activity for Parkin, where the Parkin is expected to be phosphorylated and ubiquitinated, resulting in the induction of mitophagy. OMM, outer mitochondrial membrane; IMM, inner mitochondrial membrane; MARK2, microtubule affinity regulating kinase 2; MFN1, mitofusin 1; MFN2, mitofusin 2; NDP52, nuclear dot protein 52; PARL, presenilin-associated rhomboid-like; OPTN, optineurin; PINK1, PTEN-induced kinase 1; ROS, reactive oxygen species; VDAC1, voltage-dependent anion channel 1; Ub, ubiquitin
Paper: Inspiring Tactics with the Improvement of Mitophagy and Redox Balance for the Development of Innovative Treatment against Polycystic Kidney Disease. Moeka Nakashima, et al. Biomolecules. 2024 Feb;14(2). PMC10886467, F2
Pathway figure: An illustrative representation and overview of PINK1, Parkin, and related molecules in the regulatory pathway for mitophagy
